A KEGG ortholog group

## Pathways
* Quorum sensing (map02024)
* Pathogenic Escherichia coli infection (map05130)
* Shigellosis (map05131)

## Modules
* EHEC pathogenicity signature, Shiga toxin (M00363)

## Functional classification
* KEGG Orthology (KO) > Brite Hierarchies > Protein families: signaling and cellular processes > Bacterial toxins
* Bacterial toxins > Type III toxins: Intracellular toxins > Others > Shiga toxin

This ortholog is shiga toxin subunit B.
KEGG ortholog K11007
Symbol: stxB

## References
* Muthing J et al. Shiga toxins, glycosphingolipid diversity, and endothelial cell injury. Thromb Haemost 101:252-64 (2009) doi:10.1160/TH08-05-0317
* Asakura H et al. Phylogenetic diversity and similarity of active sites of Shiga toxin (stx) in Shiga toxin-producing Escherichia coli (STEC) isolates from humans and animals. Epidemiol Infect 127:27-36 (2001) doi:10.1017/S0950268801005635
